Flavanone 7-O-beta-D-glucoside
KEGG compound C04007
Also called: Flavanone 7-O-glucoside

## Properties
- Formula: C21H22O8
- Exact mass: 402.1315
- Mol weight: 402.39

## Reactions
- UDP-glucose + Flavanone <=> UDP + Flavanone 7-O-beta-D-glucoside (R07333, EC 2.4.1.185)
- UDP-L-rhamnose + Flavanone 7-O-beta-D-glucoside <=> UDP + Flavanone 7-O-[alpha-L-rhamnosyl-(1->2)-beta-D-glucoside] (R07337, EC 2.4.1.236)

## Comment
- Generic compound in reaction hierarchy

## Cross-references
- PubChem: 6717
- ChEBI: 27590
- J-GLOBAL: J630.327G
